Curated chemical-gene interactions, Comparative Toxicogenomics Database
Organism: Mus musculus

Interactions in context:
- the compound inhibits the reaction [EPHX2 gene mutant form results in increased susceptibility to 2-(4-(2-carboxyethyl)phenethylamino)-5'-N-ethylcarboxamidoadenosine] (PMID 23152114)

Effects on cell and tissue processes:
- the compound inhibits the reaction [2-(4-(2-carboxyethyl)phenethylamino)-5'-N-ethylcarboxamidoadenosine results in increased negative regulation of vasoconstriction], in Aorta (PMID 23152114)
- the compound results in decreased response to xenobiotic stimulus, in Heart (PMID 19834332)
- [the compound results in decreased response to xenobiotic stimulus] which results in decreased susceptibility to 4-(4-(3-adamantan-1-ylureido)cyclohexyloxy)benzoic acid, in Heart (PMID 19834332)

Compound: 14,15-eicosa-5-enoic acid (MeSH C494022)
